Curated chemical-gene interactions, Comparative Toxicogenomics Database
Organism: Drosophila melanogaster

The compound results in increased expression of mRNA:
- Hsp22 (PMID 16083854)

The compound results in increased mutagenesis of gene:
- w (PMID 7968576)

Compound: Thiram (MeSH D013893)
